Dihydroflavonols (cpd26968) in ModelSEED biochemistry

formula C15H3O3R9, charge 0; SMILES *c1c(*)c(*)c(C2Oc3c(*)c(*)c(*)c(*)c3C(=O)C2O)c(*)c1*

Synonyms: a dihydroflavonol

MetaCyc Dihydroflavonols

Formed in:
- O2 + 2-Oxoglutarate + FLAVANONES <=> CO2 + Succinate + Dihydroflavonols (rxn17065, EC 1.14.11.9)
- CPD-19724 <=> Dihydroflavonols (rxn43598)
Consumed in:
- O2 + 2-Oxoglutarate + Dihydroflavonols <=> H2O + CO2 + Succinate + H+ + Flavonols (rxn24553, EC 1.14.11.23)